Pathway figure: CD40 stimulation stimulates a highly coordinated immune response by epithelial cells (ECs)
Paper: CD40-Mediated Amplification of Local Immunity by Epithelial Cells Is Impaired by HPV. Bart Tummers, et al. J Invest Dermatol. 2014 Dec;134(12):2918-2927. PMC4227541, F2
Possible Homo sapiens genes, matched automatically to the figure's text: NFKBIZ, NFKBIE, NFKBIA
Possible Mus musculus genes, matched automatically to the figure's text: Nfkbiz, Nfkbie, Nfkbia

Caption: CD40 stimulation stimulates a highly coordinated immune response by epithelial cells (ECs). (a) Venn diagram depicting the overlap between 49 signature genes (60 microarray probes) differentially expressed at 2 and/or 24 hours; L-CD40L stimulation versus L-control stimulation with adjusted P-value ⩽0.05 and absolute log2-fold change ⩾1. Networks with expression changes at 2 (b) and 24 (c) hours were constructed of 49 connected CD40L signature genes using interaction data curated from literature and high-throughput screens by Ingenuity Pathway Analysis. The colors show the degree of upregulation (red) or downregulation (green) in the L-CD40L condition versus the L-control condition. The genes meeting the adjusted P-value ⩽0.05 and absolute log2-fold change ⩾1 thresholds, shown in the Venn diagram in a, are indicated by blue borders.
